An enzyme

Reaction
  triphosphate + [microsomal-membrane protein] = diphosphate + phospho-[microsomal-membrane protein]

Reactions in KEGG
  Diphosphate + Microsomal-membrane protein <=> Orthophosphate + O-Phospho-microsomal-membrane protein (R04312)

Substrates
  triphosphate; microsomal-membrane protein

Products
  diphosphate; phospho-[microsomal-membrane protein]

This enzyme is triphosphate---protein phosphotransferase.
EC 2.7.99.1
Class: Transferases > Transferring phosphorus-containing groups > Other protein kinases
Systematic name: triphosphate:[microsomal-membrane-protein] phosphotransferase
Also called: diphosphate:microsomal-membrane-protein O-phosphotransferase (erroneous); DiPPT (erroneous); pyrophosphate:protein phosphotransferase (erroneous); diphosphate---protein phosphotransferase (erroneous); diphosphate:[microsomal-membrane-protein] O-phosphotransferase (erroneous)

Comment
  This enzyme was originally thought to use diphosphate as substrate [1] but this has since been disproved [2]. The activity is observed as the second part of a biphasic reaction after depletion of ATP. Tripolyphosphate is a contaminant of [gamma-32P]ATP.

History
  EC 2.7.99.1 created 1983 as EC 2.7.1.104, transferred 2005 to EC 2.7.99.1

References
  Lam KS and Kasper CB. Pyrophosphate:protein phosphotransferase: a membrane-bound enzyme of endoplasmic reticulum. Proc Natl Acad Sci U S A 77:1927-31 (1980) PMID:6246514
  Tsutsui K. Tripolyphosphate is an alternative phosphodonor of the selective protein phosphorylation of liver microsomal membrane. J Biol Chem 261:2645-53 (1986) PMID:3949741
